Mechanisms of stretch-induced reactive oxygen species (ROS) production and Ca2+ influx in dystrophic muscle
Absence of Dystrophin Disrupts Skeletal Muscle Signaling: Roles of Ca2+, Reactive Oxygen Species, and Nitric Oxide in the Development of Muscular Dystrophy. David G. Allen, et al. Physiol Rev. 2016 Jan;96(1):253-305. PMC4698395, FIGURE 5

Mechanisms of stretch-induced reactive oxygen species (ROS) production and Ca2+ influx in dystrophic muscle. This schematic highlights some of the key deleterious pathways that lead to impaired muscle function, resulting from the loss of dystrophin. Particular focus is given to the pathways relating to ROS, Ca2+ and NO. During eccentric contractions, NADPH oxidase 2 (NOX2) is stimulated by a pathway involving microtubules and activation of rac1 and src kinase (src). This leads to phosphorylation of Nox subunits and activation of Nox2. The ROS produced by Nox2 further activates src, which triggers the opening of stretch-activated or store-operated channels (SAC/SOC), and influx of Ca2+. Increased Ca2+ uptake by mitochondria can also stimulate additional ROS production. Both ROS and NO, produced by mislocalized nNOS and/or iNOS, increase the opening of the RyR, leading to Ca2+ leak. See text for further details.

Possible Homo sapiens genes, matched automatically to the figure's text: CAV3, SRC, RAC1, RYR1
